A KEGG ortholog group

Reactions catalysed:
* Phosphatidylglycerophosphate + H2O <=> Phosphatidylglycerol + Orthophosphate (R02029)

Pathways:
* Glycerophospholipid metabolism (map00564)
* Metabolic pathways (map01100)

Functional classification:
* Enzymes > 3. Hydrolases > 3.1  Acting on ester bonds > 3.1.3  Phosphoric-monoester hydrolases > 3.1.3.27  this ortholog

This ortholog is phosphatidylglycerophosphatase.
KEGG ortholog K01094
Symbol: GEP4, pgpP
EC: 3.1.3.27

Genes in model organisms:
* Saccharomyces cerevisiae (budding yeast): GEP4
* Arabidopsis thaliana (thale cress): AT3G58830
* Bacillus subtilis subsp. subtilis 168: yqeG
* Schizosaccharomyces pombe (fission yeast): gep4
* Oryza sativa japonica (Japanese rice): 4325633
* Synechocystis sp. PCC 6803: slr0362

Cross-references:
* COG: COG2179
* GO: 0008962

References:
* Osman C et al. A mitochondrial phosphatase required for cardiolipin biosynthesis: the PGP phosphatase Gep4. EMBO J 29:1976-87 (2010) doi:10.1038/emboj.2010.98
* Terakawa A et al. Bacillus subtilis 5'-nucleotidases with various functions and substrate specificities. BMC Microbiol 16:249 (2016) doi:10.1186/s12866-016-0866-5
* Grundling A et al. PgpP is a broadly conserved phosphatase required for phosphatidylglycerol lipid synthesis. Proc Natl Acad Sci U S A 122:e2418775122 (2025) doi:10.1073/pnas.2418775122
